tryptophan degradation to 2-amino-3-carboxymuconate semialdehyde

Organism: Homo sapiens
Source: HumanCyc 17.1

Reaction steps:
1. 2 H+ + L-tryptophan + oxygen => N-formylkynurenine (EC 1.13.11.11; TRYPTOPHAN-23-DIOXYGENASE-RXN)
   enzyme: tryptophan 2,3-dioxygenase, encoded by TDO2; cofactors: protoheme IX; evidence: experimental, PMID 18370401, 18027945. Note: A 2009 review described the subunit structure of eukaryotic tryptophan 2,3-dioxygenase as a tetramer [PMID 19290871]. Although the rat enzyme was reported to be a tetramer [PMID 4626718], the subunit structure of the human enzyme remains to be experimentally characterized. It is shown here as a monomer, to be updated when experimental data are available. Despite this lack of subunit structure characterization, the reaction mechanism of the recombinant human enzyme expressed in Escherichia coli has been studied in detail using kinetic, spectroscopic and redox analyses [PMID 18370401, 18027945]. In mammals this enzyme is present mostly in liver and is also found in skin. It is regulated by glucocorticoid hormones and its physiological substrate L-tryptophan. In other tissues, indoleamine 2,3-dioxygenase catalyzes the conversion of L-tryptophan to N-Formyl-L-kynurenine (in [PMID 18027945]). Catalytic differences between these two enzymes have been shown [PMID 18370401]. Reviewed in [PMID 19290871].
2. H2O + N-formylkynurenine => L-kynurenine + 3 H+ + formate (EC 3.5.1.9; ARYLFORMAMIDASE-RXN)
   enzyme: Probable arylformamidase, encoded by AFMID
3. L-kynurenine + H+ + NADPH + oxygen => H2O + 3-hydroxy-L-kynurenine + NADP+ (EC 1.14.13.9; KYNURENINE-3-MONOOXYGENASE-RXN)
   enzyme: kynurenine 3-monooxygenase, encoded by KMO; cofactors: FAD; inhibited by chloride, pyridoxal 5'-phosphate (noncompetitive), (3-nitrobenzoyl)alanine; located in mitochondrial outer membrane; evidence: experimental, PMID 9237672, 10672018. Note: This NADPH dependent flavin monooxygenase uses NADPH more efficiently than NADH. anthranilate, kynurenate and L-tryptophan were not substrates for this enzyme. Inhibition by pyridoxal 5'-phosphate was non-competitive with respect to both substrates. Inhibition by chloride was competitive with respect to NADPH and noncompetitive with respect to L-kynurenine [PMID 10672018]. The subunit structure of this enzyme has not been determined. The rat enzyme was reported to be a dimer [PMID 893360]. Recombinant human enzyme was transiently expressed in HEK-293 cells [PMID 9237672] and assayed. It has also been functionally expressed in COS-1 cells, purified and characterized [PMID 10672018]. The apparent molecular mass of the protein was determined by SDS-PAGE. It contains one molecule of non-covalently bound FAD per polypeptide [PMID 10672018].
4. H2O + 3-hydroxy-L-kynurenine => H+ + 3-hydroxyanthranilate + L-alanine (EC 3.7.1.3; 3-HYDROXY-KYNURENINASE-RXN)
   enzyme: Kynureninase, encoded by KYNU
5. 3-hydroxyanthranilate + oxygen => aminocarboxymuconate semialdehyde (EC 1.13.11.6; 1.13.11.6-RXN)
   enzyme: 3-hydroxyanthranilate 3,4-dioxygenase, encoded by HAAO; cofactors: Fe2+; inhibited by 3-hydroxybenzoate, Cd2+, Zn2+; located in cytosol; evidence: experimental, PMID 12007609. Note: This enzyme catalyzes the conversion of 3-hydroxyanthranilate to the unstable intermediate 2-amino-3-carboxymuconate-6-semialdehyde which spontaneously rearranges to quinolinate, a compound that leads to the biosynthesis of NAD+ (see pathway NAD biosynthesis from 2-amino-3-carboxymuconate semialdehyde) (in [PMID 12007609]. This enzyme belongs to the family of non-heme ferrous iron-containing intramolecular dioxygenases (in [PMID 12007609]). Recombinant human enzyme has been transiently expressed in HEK-293 cells and activity was demonstrated in the cytosolic fraction [PMID 7514594]. Recombinant human enzyme has also been overexpressed in Escherichia coli, purified and characterized [PMID 12007609]. The crystal structurer of the bovine enzyme has been determined [PMID 19226621].

Genes (7): TDO2, AFMID, KMO, KYNU, HAAO, IDO1, IDO2

Identifier: PWY-5651
Pathway class: L-tryptophan Degradation
Evidence: computational, experimental

Summary:
This upstream portion of tryptophan degradation is found in many eukaryotes (including all metazoa) and some prokaryotes. The compound 2-amino-3-carboxymuconate-6-semialdehyde, at which this pathway ends, is a branching point: it can be processed via 2-oxoadipate to be completely degraded to acetyl-CoA and ammonia, it can be channeled to form quinolinate, a precursor for NAD. This pathway occurs in the cytoplasm.
